# peptide-N4-(N-acetyl-beta-glucosaminyl)asparagine amidase
EC 3.5.1.52
Class: Hydrolases > Acting on carbon-nitrogen bonds, other than peptide bonds > In linear amides
Systematic name: N-linked-glycopeptide-(N-acetyl-beta-D-glucosaminyl)-L-asparagine amidohydrolase
Also called: glycopeptide N-glycosidase; glycopeptidase; N-oligosaccharide glycopeptidase; N-glycanase; Jack-bean glycopeptidase; PNGase A; PNGase F

Reaction
* Hydrolysis of an N4-(acetyl-beta-D-glucosaminyl)asparagine residue in which the glucosamine residue may be further glycosylated, to yield a (substituted) N-acetyl-beta-D-glucosaminylamine and a peptide containing an aspartate residue

Reactions in KEGG
* 4-N-(N-Acetyl-D-glucosaminyl)-protein + H2O <=> N-Acetyl-beta-D-glucosaminylamine + Peptide L-aspartate (R08707)

Comment
* Does not act on (GlcNAc)Asn, because it requires the presence of more than two amino-acid residues in the substrate [cf. EC 3.5.1.26, N4-(beta-N-acetylglucosaminyl)-L-asparaginase]. The plant enzyme was previously erroneously listed as EC 3.2.2.18.

Orthologs
* peptide-N4-(N-acetyl-beta-glucosaminyl)asparagine amidase (NGLY1, PNG1, K01456): human NGLY1; budding yeast PNG1; Arabidopsis PNG1

History
* EC 3.5.1.52 created 1984, modified 1989 (EC 3.2.2.18 created 1984, incorporated 1989)

References
* Plummer TH Jr and Tarentino AL. Facile cleavage of complex oligosaccharides from glycopeptides by almond emulsin peptide: N-glycosidase. J Biol Chem 256:10243-6 (1981) PMID:7287707
* Takahashi N. Demonstration of a new amidase acting on glycopeptides. Biochem Biophys Res Commun 76:1194-201 (1977) PMID:901470
* Takahashi N and Nishibe H. Some characteristics of a new glycopeptidase acting on aspartylglycosylamine linkages. J Biochem (Tokyo) 84:1467-73 (1978) PMID:738997
* Tarentino AL et al. Deglycosylation of asparagine-linked glycans by peptide:N-glycosidase F. Biochemistry 24:4665-71 (1985) PMID:4063349
